Tetraethylammonium
Homo sapiens, Comparative Toxicogenomics Database, MeSH D019789

Tetraethylammonium results in decreased activity of protein:
- AQP1 (PMID 10779387)
- BCHE (PMID 31173753)

Tetraethylammonium binds to protein:
- KCNA1 (PMID 25792741)

Interactions in context:
- Tetraethylammonium inhibits the reaction [Scorpion Venoms binds to KCNA1 protein] (PMID 25792741)
- Tetraethylammonium inhibits the reaction [estradiol-bovine serum albumin results in increased activity of KCNMA1 protein] (PMID 18068743)
- Tetraethylammonium inhibits the reaction [Estradiol results in increased activity of KCNMA1 protein] (PMID 18068743)
- Tetraethylammonium promotes the reaction [Glucose results in decreased activity of [KCNMA1 protein binds to KCNMB1 protein]] (PMID 21413024)
- Tetraethylammonium results in decreased activity of [KCNMA1 protein binds to KCNMB1 protein] (PMID 21413024)
- Clotrimazole inhibits the reaction [[Ionomycin co-treated with Tetraethylammonium] results in increased activity of KCNN4 protein] (PMID 14985237)
- [Ionomycin co-treated with Tetraethylammonium] results in increased activity of KCNN4 protein (PMID 14985237)
- 3-amino-1,4-dimethyl-5H-pyrido(4,3-b)indole inhibits the reaction [SLC22A1 protein results in increased import of Tetraethylammonium] (PMID 30189235)
- 3-amino-1-methyl-5H-pyrido(4,3-b)indole inhibits the reaction [SLC22A1 protein results in increased import of Tetraethylammonium] (PMID 30189235)
- 4-biphenylamine inhibits the reaction [SLC22A1 protein results in increased import of Tetraethylammonium] (PMID 27450509)
- bisphenol A inhibits the reaction [SLC22A1 protein results in increased uptake of Tetraethylammonium] (PMID 27989701)
- bisphenol F inhibits the reaction [SLC22A1 protein results in increased uptake of Tetraethylammonium] (PMID 27989701)
- bisphenol S promotes the reaction [SLC22A1 protein results in increased uptake of Tetraethylammonium] (PMID 27989701)
- Imipramine inhibits the reaction [SLC22A1 protein results in increased uptake of Tetraethylammonium] (PMID 25106415)
- Nicotine inhibits the reaction [SLC22A1 protein results in increased import of Tetraethylammonium] (PMID 27450509)
- SLC22A1 protein affects the transport of Tetraethylammonium (PMID 16141367)
- SLC22A1 protein results in increased import of Tetraethylammonium (PMID 25862123, 27450509, 30189235)
- SLC22A1 protein results in increased uptake of Tetraethylammonium (PMID 21256917, 23850984, 25106415)
- SLC22A1 results in increased import of Tetraethylammonium (PMID 9260930)
- tetrabromobisphenol A inhibits the reaction [SLC22A1 protein results in increased uptake of Tetraethylammonium] (PMID 27989701)
- Tetraethylammonium inhibits the reaction [SLC22A1 protein results in increased uptake of 1-Methyl-4-phenylpyridinium] (PMID 16141367, 32003934)
- Tetraethylammonium inhibits the reaction [SLC22A1 protein results in increased uptake of 4-(4-dimethylaminostyryl)-1-methylpyridinium] (PMID 24799337)
- Tetraethylammonium inhibits the reaction [SLC22A1 protein results in increased uptake of Ethidium] (PMID 19357179)
- Tetraethylammonium inhibits the reaction [SLC22A1 protein results in increased uptake of retrorsine] (PMID 24799337)
- Tobacco Smoke Pollution inhibits the reaction [SLC22A1 protein results in increased import of Tetraethylammonium] (PMID 27450509)
- Verapamil inhibits the reaction [SLC22A1 protein results in increased import of Tetraethylammonium] (PMID 25862123, 27450509)
- Verapamil inhibits the reaction [SLC22A1 protein results in increased uptake of Tetraethylammonium] (PMID 27989701)
- Dopamine inhibits the reaction [SLC22A16 protein results in increased uptake of Tetraethylammonium] (PMID 15963465)
- Guanidine inhibits the reaction [SLC22A16 protein results in increased uptake of Tetraethylammonium] (PMID 15963465)
- Lidocaine inhibits the reaction [SLC22A16 protein results in increased uptake of Tetraethylammonium] (PMID 15963465)
- N(1)-methylnicotinamide inhibits the reaction [SLC22A16 protein results in increased uptake of Tetraethylammonium] (PMID 15963465)
- Procainamide inhibits the reaction [SLC22A16 protein results in increased uptake of Tetraethylammonium] (PMID 15963465)
- Serotonin inhibits the reaction [SLC22A16 protein results in increased uptake of Tetraethylammonium] (PMID 15963465)
- SLC22A16 protein results in increased uptake of Tetraethylammonium (PMID 15963465)
- [Tetraethylammonium results in decreased activity of SLC22A16 protein] which results in decreased susceptibility to Doxorubicin (PMID 15963465)
- 3-amino-1,4-dimethyl-5H-pyrido(4,3-b)indole inhibits the reaction [SLC22A2 protein results in increased import of Tetraethylammonium] (PMID 30189235)
- 3-amino-1-methyl-5H-pyrido(4,3-b)indole inhibits the reaction [SLC22A2 protein results in increased import of Tetraethylammonium] (PMID 30189235)
- Aconitine inhibits the reaction [SLC22A2 protein results in increased uptake of Tetraethylammonium] (PMID 23770354)
- Amitriptyline inhibits the reaction [SLC22A2 protein results in increased import of Tetraethylammonium] (PMID 28629854)
- Amitriptyline inhibits the reaction [SLC22A2 protein results in increased uptake of Tetraethylammonium] (PMID 23770354)
- Atropine inhibits the reaction [SLC22A2 protein results in increased uptake of Tetraethylammonium] (PMID 23770354)
- bisphenol F promotes the reaction [SLC22A2 protein results in increased uptake of Tetraethylammonium] (PMID 27989701)
- bisphenol S promotes the reaction [SLC22A2 protein results in increased uptake of Tetraethylammonium] (PMID 27989701)
- Chlorpyrifos inhibits the reaction [SLC22A2 protein results in increased uptake of Tetraethylammonium] (PMID 23770354)
- Cimetidine inhibits the reaction [SLC22A2 protein affects the transport of Tetraethylammonium] (PMID 15496291)
- Famotidine inhibits the reaction [SLC22A2 protein affects the transport of Tetraethylammonium] (PMID 15496291)
- Fenitrothion inhibits the reaction [SLC22A2 protein results in increased uptake of Tetraethylammonium] (PMID 23770354)
- Haloperidol inhibits the reaction [SLC22A2 protein results in increased uptake of Tetraethylammonium] (PMID 23770354)
- Lidocaine inhibits the reaction [SLC22A2 protein results in increased uptake of Tetraethylammonium] (PMID 23770354)
- Malathion inhibits the reaction [SLC22A2 protein results in increased uptake of Tetraethylammonium] (PMID 23770354)
- [Mercuric Chloride results in decreased activity of SLC22A2 protein] which results in decreased uptake of Tetraethylammonium (PMID 17287197)
- Mianserin inhibits the reaction [SLC22A2 protein results in increased uptake of Tetraethylammonium] (PMID 23770354)
- Nicotine inhibits the reaction [SLC22A2 protein results in increased uptake of Tetraethylammonium] (PMID 23770354)
- SLC22A2 gene polymorphism results in decreased uptake of Tetraethylammonium (PMID 17220237)
- SLC22A2 protein affects the transport of Tetraethylammonium (PMID 15496291, 16141367)
- SLC22A2 protein results in increased import of Tetraethylammonium (PMID 28629854, 30189235)
- SLC22A2 protein results in increased uptake of Tetraethylammonium (PMID 16006492, 17220237, 21256917)
- SLC22A2 results in increased import of Tetraethylammonium (PMID 9260930)
- tetrabromobisphenol A inhibits the reaction [SLC22A2 protein results in increased uptake of Tetraethylammonium] (PMID 27989701)
- Tetraethylammonium inhibits the reaction [SLC22A2 protein results in increased uptake of 1-Methyl-4-phenylpyridinium] (PMID 16141367, 32003934)
- Tetraethylammonium inhibits the reaction [SLC22A2 protein results in increased uptake of Ethidium] (PMID 19357179)
- Tobacco Smoke Pollution inhibits the reaction [SLC22A2 protein results in increased import of Tetraethylammonium] (PMID 28629854)
- Triazolam inhibits the reaction [SLC22A2 protein results in increased uptake of Tetraethylammonium] (PMID 23770354)
- SLC22A3 protein results in increased uptake of Tetraethylammonium (PMID 10966924, 21256917)
- Tetraethylammonium inhibits the reaction [SLC22A3 protein results in increased uptake of 1-Methyl-4-phenylpyridinium] (PMID 16141367)
- Tetraethylammonium inhibits the reaction [SLC22A3 protein results in increased uptake of 1-Methyl-4-phenylpyridinium analog] (PMID 10966924)
- Tetraethylammonium inhibits the reaction [SLC22A3 protein results in increased uptake of Ethidium] (PMID 19357179)
- Atropine inhibits the reaction [SLC22A4 protein results in increased uptake of Tetraethylammonium] (PMID 21641380)
- Carvedilol inhibits the reaction [SLC22A4 protein results in increased uptake of Tetraethylammonium] (PMID 21641380)
- Diltiazem inhibits the reaction [SLC22A4 protein results in increased uptake of Tetraethylammonium] (PMID 21641380)
- Flecainide inhibits the reaction [SLC22A4 protein results in increased uptake of Tetraethylammonium] (PMID 21641380)
- Ipratropium inhibits the reaction [SLC22A4 protein results in increased uptake of Tetraethylammonium] (PMID 21641380)
- Lidocaine inhibits the reaction [SLC22A4 protein results in increased uptake of Tetraethylammonium] (PMID 21641380)
- Nifedipine inhibits the reaction [SLC22A4 protein results in increased uptake of Tetraethylammonium] (PMID 21641380)
- Propafenone inhibits the reaction [SLC22A4 protein results in increased uptake of Tetraethylammonium] (PMID 21641380)
- Propranolol inhibits the reaction [SLC22A4 protein results in increased uptake of Tetraethylammonium] (PMID 21641380)
- SLC22A4 protein results in increased transport of Tetraethylammonium (PMID 25490951)
- SLC22A4 protein results in increased uptake of Tetraethylammonium (PMID 27504015)
- Spironolactone inhibits the reaction [SLC22A4 protein results in increased uptake of Tetraethylammonium] (PMID 21641380)
- Verapamil inhibits the reaction [SLC22A4 protein results in increased uptake of Tetraethylammonium] (PMID 21641380)
- bisphenol A inhibits the reaction [SLC47A1 protein results in increased uptake of Tetraethylammonium] (PMID 27989701)
- bisphenol F inhibits the reaction [SLC47A1 protein results in increased uptake of Tetraethylammonium] (PMID 27989701)
- bisphenol S inhibits the reaction [SLC47A1 protein results in increased uptake of Tetraethylammonium] (PMID 27989701)
- Pyrimethamine inhibits the reaction [SLC47A1 protein results in increased uptake of Tetraethylammonium] (PMID 32305507)
- SLC47A1 protein affects the transport of Tetraethylammonium (PMID 16928787)
- SLC47A1 protein polymorphism results in decreased uptake of Tetraethylammonium (PMID 19172157)
- SLC47A1 protein results in increased import of Tetraethylammonium (PMID 27450509)
- SLC47A1 protein results in increased uptake of Tetraethylammonium (PMID 19172157, 27989701, 32305507)
- tetrabromobisphenol A inhibits the reaction [SLC47A1 protein results in increased uptake of Tetraethylammonium] (PMID 27989701)
- Tetraethylammonium inhibits the reaction [SLC47A1 protein affects the uptake of Paraquat] (PMID 17495125)
- Tetraethylammonium inhibits the reaction [SLC47A1 protein results in increased uptake of 1-Methyl-4-phenylpyridinium] (PMID 22419765)
- Tobacco Smoke Pollution inhibits the reaction [SLC47A1 protein results in increased import of Tetraethylammonium] (PMID 27450509)
- Verapamil inhibits the reaction [SLC47A1 protein results in increased import of Tetraethylammonium] (PMID 27450509)
- Verapamil inhibits the reaction [SLC47A1 protein results in increased uptake of Tetraethylammonium] (PMID 27989701)
- Amitriptyline inhibits the reaction [SLC47A2 protein results in increased import of Tetraethylammonium] (PMID 28629854)
- Pyrimethamine inhibits the reaction [SLC47A2 protein results in increased uptake of Tetraethylammonium] (PMID 32305507)
- SLC47A2 protein results in increased import of Tetraethylammonium (PMID 28629854)
- SLC47A2 protein results in increased uptake of Tetraethylammonium (PMID 27989701, 32305507)
- Tetraethylammonium inhibits the reaction [SLC47A2 protein results in increased uptake of 1-Methyl-4-phenylpyridinium] (PMID 22419765)
- Tobacco Smoke Pollution inhibits the reaction [SLC47A2 protein results in increased import of Tetraethylammonium] (PMID 28629854)
- Verapamil inhibits the reaction [SLC47A2 protein results in increased uptake of Tetraethylammonium] (PMID 27989701)

Effects on cell and tissue processes:
- [Tetraethylammonium co-treated with 4,4'-Diisothiocyanostilbene-2,2'-Disulfonic Acid] results in increased apoptotic process, in Prostate, Cell Line, Tumor (PMID 32193973)
- [Tetraethylammonium co-treated with 4,4'-Diisothiocyanostilbene-2,2'-Disulfonic Acid] results in increased apoptotic process, in PC-3 Cells (PMID 32193973)
- [Tetraethylammonium co-treated with 4,4'-Diisothiocyanostilbene-2,2'-Disulfonic Acid] results in increased cell death, in Prostate, Cell Line, Tumor (PMID 32193973)
- [Tetraethylammonium co-treated with 4,4'-Diisothiocyanostilbene-2,2'-Disulfonic Acid] results in increased cell death, in PC-3 Cells (PMID 32193973)
- Tetraethylammonium inhibits the reaction [Arsenic Trioxide results in increased cell death], in HeLa Cells (PMID 16196273)
- Tetraethylammonium results in increased cell death, in Prostate, Cell Line, Tumor (PMID 32193973)
- Tetraethylammonium results in increased cell death, in PC-3 Cells (PMID 32193973)
- [Tetraethylammonium affects mitotic cell cycle process] which results in increased G0 to G1 transition, in Prostate, Cell Line, Tumor (PMID 32193973)
- [Tetraethylammonium affects mitotic cell cycle process] which results in increased G0 to G1 transition, in PC-3 Cells (PMID 32193973)
- [[Tetraethylammonium co-treated with 4,4'-Diisothiocyanostilbene-2,2'-Disulfonic Acid] affects mitotic cell cycle process] which results in increased G2/M transition of mitotic cell cycle, in Prostate, Cell Line, Tumor (PMID 32193973)
- [[Tetraethylammonium co-treated with 4,4'-Diisothiocyanostilbene-2,2'-Disulfonic Acid] affects mitotic cell cycle process] which results in increased G2/M transition of mitotic cell cycle, in PC-3 Cells (PMID 32193973)
- Tetraethylammonium affects mitotic cell cycle process, in Prostate, Cell Line, Tumor (PMID 32193973)
- Tetraethylammonium affects mitotic cell cycle process, in PC-3 Cells (PMID 32193973)
- [Tetraethylammonium co-treated with 4,4'-Diisothiocyanostilbene-2,2'-Disulfonic Acid] affects mitotic cell cycle process, in Prostate, Cell Line, Tumor (PMID 32193973)
- [Tetraethylammonium co-treated with 4,4'-Diisothiocyanostilbene-2,2'-Disulfonic Acid] affects mitotic cell cycle process, in PC-3 Cells (PMID 32193973)
- Tetraethylammonium affects the reaction [Eugenol inhibits the reaction [Serotonin results in increased vasoconstriction]], in Umbilical Arteries (PMID 35318036)
- Tetraethylammonium affects the reaction [Farnesol analog inhibits the reaction [Serotonin results in increased vasoconstriction]], in Umbilical Veins (PMID 37816450)
- Tetraethylammonium promotes the reaction [4,4'-Diisothiocyanostilbene-2,2'-Disulfonic Acid results in decreased voltage-gated potassium channel activity], in Prostate, Cell Line, Tumor (PMID 32193973)
- Tetraethylammonium results in decreased voltage-gated potassium channel activity, in Prostate, Cell Line, Tumor (PMID 32193973)
- Tetraethylammonium results in decreased voltage-gated potassium channel activity, in PC-3 Cells (PMID 32193973)
